mRNA Polyadenylation (part 2 of 2)

Organism: Homo sapiens
Source: Reactome R-HSA-9770562; GO: co-transcriptional mRNA 3'-end processing, cleavage and polyadenylation pathway (GO:0180010)

Part of: mRNA 3'-end processing

Steps in order, 20 in all:

12. PABPN1-stimulated PAPOL synthesizes polyA tail at intronic PAS
Equation: PABPN1 + Ub-K63-CPA:Spliceosomal A complex (pre-mRNA cleaved at intronic PAS) + 250 ATP → 250 PPi + Ub-K63-CPA:PABPN1:Spliceosomal A complex (pre-mRNA polyadenylated at intronic PAS)
Takes place in: nucleoplasm
Catalysed by: Ub-K63-CPA:Spliceosomal A complex (pre-mRNA cleaved at intronic PAS), poly(A) RNA polymerase activity (active unit: PAPOLA, PAPOLG, TUT1) (EC 2.7.7.19)
The 5' fragment generated by 3' cleavage of the pre-mRNA receives a poly(A) tail of approximately 250 AMP residues in a reaction depending on the AAUAAA polyadenylation sequence (PAS) 10 to 30 nucleotides upstream of the 3' cleavage site and catalyzed by one of three nuclear RNA polyA polymerases, PAPOLA (also known as PAPalpha), PAPOLG (also known as PAPgamma, or TUT1 (also known as STAR-PAP) (Li et al. 2017). Functions of PAPOLA, PAPOLG and TUT1 are partially redundant, but each PAP is also specifically involved in polyadenylation of a subset of transcripts (Li et al. 2017). PAPOLG structure closely resembles the structure of PAPOLA (Yang et al. 2014). TUT1 activity is regulated by nuclear phosphoinositide signaling, specifically nuclear phosphatidylinositol-4,5-bisphosphate, PI4,5P(2), and TUT1 specifically promotes polyadenylation and expression of mRNAs produced by genes involved in oxidative stress response, such as HMOX1 (Mellman et al. 2008; Li et al. 2012; reviewed in Li et al. 2013), and, in general, genes with low expression levels (Li et al. 2017).
The activity of PAPs depends on two auxiliary factors, both of which bind to specific RNA sequences and recruit the enzyme by a direct contact. One of these factors is the CPSF complex, which binds the AAUAAA sequence and is also essential for 3' cleavage (Shi et al. 2009, Zhang et al. 2020). FIP1L1 (also known as FIP1), the subunit of the CPSF submodule mPSF, interacts with the structured core of human PAPOLA, with a binding mode that is evolutionarily conserved from yeast to human (Todesca et al. 2024). In higher eukaryotes, however, a conserved C-terminal motif of PAPOLA intramolecularly interacts with the FIP1L1-binding region of PAPOLA (Todesca et al. 2024). Interaction of the C-terminal motif of PAPOLA with another CPSF subunit, CPSF1 (also known as CPSF160) is required to enable PAPOLA interaction with FIP1L1 (Todesca et al. 2024). The second factor is the nuclear poly(A) binding protein (PABPN1), which binds the growing poly(A) tails once they reach a length of about ten nucleotides, increasing PAP processivity to enable synthesis of full-length poly(A) tails of ~250 nt (Wahle et al. 1991: bovine PABPN1 was used; Wahle et al. 1995: bovine PABPN1 was used; Kerwitz et al. 2003: bovine PABPN1 was used; Kühn et al. 2017: human PABPN1 was used).
U1 snRNP associates with cryptic intronic PASs and enables continuation of transcription across these sites (U1 telescripting) (Shi et al. 2019). U1A protein is a component of U1 snRNP that was reported to directly interact with PAP and inhibit it, thus likely interfering with polyadenylation of prematurely terminated transcripts (Gunderson et al. 1994).
Co-transcriptional splicing of pre-mRNAs may suppress premature transcription termination at intronic PASs, as spliceosomes may remove an intron while it is being cleaved and polyadenylated (Vlasenok et al. 2023).
Intronic polyadenylation (IPA) usually acts as a mechanism for negative regulation of gene expression (reviewed in Kamieniarz-Gdula and Proudfoot 2019). In the immune system, however, IPA is pronounced and thought to contribute to diversification of immune cell transcriptomes (Singh et al. 2018).
Where:
  Ub-K63-CPA:Spliceosomal A complex (pre-mRNA cleaved at intronic PAS) = complex of Spliceosomal A complex (pre-mRNA cleaved at intronal PAS), Ub-K63-CPA complex
  Spliceosomal A complex (pre-mRNA cleaved at intronal PAS) = complex of U2 snRNP, CDC40, RBM5, SRRT, SUGP1, TCERG1, DDX5, RBM25, SRRM2, capped, methylated pre-mRNP:CBC complex (pre-mRNA cleaved at intronic PAS), DNAJC8, U1 snRNP, DHX9, U2AF, PPP1R8, HTATSF1, CCAR1, RBM39, PRPF40A
  U2 snRNP = complex of SNRPA1, RBM17, SF3A, PUF60, SMNDC1, U2 Sm core complex, CHERP, U2 snRNA (X59360), SF3B, U2SURP, DDX46, DHX15, SNRPB2, PHF5A
  SF3A = complex of SF3A1, SF3A2, SF3A3
  U2 Sm core complex = complex of 2xMe-SNRPD1, SNRPE, SNRPG, Me2-R108,R112-SNRPB,SNRPN, SNRPF, SNRPD2, 2xMe-SNRPD3
  2xMe-SNRPD1: with 2 x monomethylated residue
  Me2-R108,R112-SNRPB,SNRPN = any of Me2-R108,R112-SNRPB, Me2-R108,R112-SNRPN
  Me2-R108,R112-SNRPB: with symmetric dimethyl-L-arginine at 108, symmetric dimethyl-L-arginine at 112
  Me2-R108,R112-SNRPN: with symmetric dimethyl-L-arginine at 108, symmetric dimethyl-L-arginine at 112
  2xMe-SNRPD3: with 2 x monomethylated residue
  SF3B = complex of SF3B3, SF3B6, SF3B5, SF3B2, DDX42, SF3B4, SF3B1
  capped, methylated pre-mRNP:CBC complex (pre-mRNA cleaved at intronic PAS) = complex of capped, methylated pre-mRNA:CBC Complex (pre-mRNA cleaved at intronic PAS), Alternative Splicing Factors
  capped, methylated pre-mRNA:CBC Complex (pre-mRNA cleaved at intronic PAS) = complex of pre-mRNA, capped and methylated, cleaved at intronic PAS, RNA Polymerase II holoenzyme complex (dephosphorylated on Ser5):TFIIF complex, Cap Binding Complex (CBC)
  RNA Polymerase II holoenzyme complex (dephosphorylated on Ser5):TFIIF complex = complex of p-S2-POLR2, TFIIF
  p-S2-POLR2 = complex of POLR2J, p-S2(CTD)-POLR2A, POLR2G, POLR2H, POLR2E, POLR2L, POLR2B, POLR2K, POLR2I, POLR2D, POLR2F, POLR2C
  p-S2(CTD)-POLR2A: with O-phospho-L-serine at 1847, O-phospho-L-serine at 1861, O-phospho-L-serine at 1868, O-phospho-L-serine at 1875, O-phospho-L-serine at 1882, O-phospho-L-serine at 1889, O-phospho-L-serine at 1896, O-phospho-L-serine at 1910, O-phospho-L-serine at 1917, O-phospho-L-serine at 1924, O-phospho-L-serine at 1931
  TFIIF = complex of GTF2F2, GTF2F1
  Cap Binding Complex (CBC) = complex of NCBP2, NCBP1
  Alternative Splicing Factors = any of FUS, PCBP1, PCBP2, PTBP1, RBMX, nonshuttling SRSFs, shuttling SRSFs, nonshuttling HNRNPs, shuttling HNRNPs, YBX1, TRA2B, RBM10
  nonshuttling SRSFs = any of SRSF11, SRSF2, SRSF5, SRSF9, SRSF12, SRSF8
  shuttling SRSFs = any of SRSF1, SRSF10, SRSF3, SRSF4, SRSF6, SRSF7
  nonshuttling HNRNPs = any of HNRNPC, HNRNPU
  shuttling HNRNPs = any of HNRNPA1(2-372), HNRNPA2B1, HNRNPA3, HNRNPD(1-355), HNRNPH1, HNRNPF, HNRNPH2, HNRNPK, HNRNPL, HNRNPM, HNRNPR
  U1 snRNP = complex of SNRPC, SNRPA, U1 snRNA (V00590), SNRNP70, snRNP Sm core complex
  snRNP Sm core complex = complex of 2xMe-SNRPD1, SNRPE, SNRPG, Me2-R108,R112-SNRPB, SNRPF, SNRPD2, 2xMe-SNRPD3
  U2AF = complex of U2AF1,U2AF1L4, U2AF2
  U2AF1,U2AF1L4 = any of U2AF1, U2AF1L4
  Ub-K63-CPA complex = complex of Ub-K63-Core CPA complex, CF II:ATP, PAPOLA, PAPOLG, TUT1, RBBP6, PP1:PNUTS
  Ub-K63-Core CPA complex = complex of CSTF hexamer, Ub-K63-(NEW)CPSF, CFIm, SYMPK
  CSTF hexamer = complex of 2 CSTF heterotrimer
  CSTF heterotrimer = complex of CSTF3, CSTF2,CSTF2T, CSTF1
  CSTF2,CSTF2T = any of CSTF2, CSTF2T
  Ub-K63-(NEW)CPSF = complex of Ub-K63-CPSF3:Zn2+, WDR33, FIP1L1, CPSF1, CPSF4, CPSF2
  Ub-K63-CPSF3:Zn2+ = complex of 2 Zn2+, Ub-K63-CPSF3
  Ub-K63-CPSF3: with ubiquitinylated lysine
  CFIm = complex of 2 CPSF6,CPSF7, NUDT21 homodimer
  CPSF6,CPSF7 = any of CPSF6-1, CPSF6-2, CPSF7
  NUDT21 homodimer = complex of 2 NUDT21
  CF II:ATP = complex of CLP1:ATP, PCF11
  CLP1:ATP = complex of CLP1, ATP
  PAPOLA, PAPOLG, TUT1 = any of PAPOLA, PAPOLG, TUT1
  PP1:PNUTS = complex of PPP1R10, PPP1CA,(PPP1CB)
  PPP1CA,(PPP1CB) = any of PPP1CA, PPP1CB
  Ub-K63-CPA:PABPN1:Spliceosomal A complex (pre-mRNA polyadenylated at intronic PAS) = complex of Spliceosomal A complex (pre-mRNA polyadenylated at intronic PAS), PABPN1, Ub-K63-CPA complex
  Spliceosomal A complex (pre-mRNA polyadenylated at intronic PAS) = complex of U2 snRNP, CDC40, RBM5, SRRT, SUGP1, TCERG1, capped, methylated pre-mRNP:CBC complex (pre-mRNA polyadenylated at intronic PAS), DDX5, RBM25, SRRM2, DNAJC8, U1 snRNP, DHX9, U2AF, PPP1R8, HTATSF1, CCAR1, RBM39, PRPF40A
  capped, methylated pre-mRNP:CBC complex (pre-mRNA polyadenylated at intronic PAS) = complex of capped, methylated pre-mRNA:CBC Complex (pre-mRNA polyadenylated at intronic PAS), Alternative Splicing Factors
  capped, methylated pre-mRNA:CBC Complex (pre-mRNA polyadenylated at intronic PAS) = complex of RNA Polymerase II holoenzyme complex (dephosphorylated on Ser5):TFIIF complex, Cap Binding Complex (CBC), 3'-polyadenylated (intronic PAS), capped pre-mRNA
Evidence (PubMed): 28096519, 18288197, 28911096, 19217410, 8313473, 22244330, 7852352, 31810758, 29712909, 31242075, 37260513, 12853485, 38538052, 1878970, 23306079, 24076191
Followed by: step 13

13. CPA complex components dissociate from polyadenylated pre-mRNA (intronic PAS)
Equation: Ub-K63-CPA:PABPN1:Spliceosomal A complex (pre-mRNA polyadenylated at intronic PAS) → PABPN1 + Ub-K63-Core CPA complex + CF II:ATP + Spliceosomal A complex (capped, methylated, polyadenylated pre-mRNA) + PAPOLA, PAPOLG, TUT1 + RBBP6 + PP1:PNUTS
Takes place in: nucleoplasm
Upon completion of polyadenylation, the cleavage and polyadenylation complex dissociates from target pre-mRNA, which enables it to catalyze another round of cleavage and polyadenylation (Zarkower and Wickens 1989: nuclear extracts of human cervical carcinoma cell line HeLa were used). This is expected to occur irrespective of the polyadenylation site (PAS) used in the pre-mRNA, including intronic PASs.
Where:
  Spliceosomal A complex (capped, methylated, polyadenylated pre-mRNA) = complex of U2 snRNP, CDC40, RBM5, SRRT, SUGP1, TCERG1, capped, methylated, polyadenylated pre-mRNP:CBC complex, DDX5, RBM25, SRRM2, DNAJC8, U1 snRNP, DHX9, U2AF, PPP1R8, HTATSF1, CCAR1, RBM39, PRPF40A
  capped, methylated, polyadenylated pre-mRNP:CBC complex = complex of Alternative Splicing Factors, capped, methylated, polyadenylated pre-mRNA:CBC Complex
  capped, methylated, polyadenylated pre-mRNA:CBC Complex = complex of Cap Binding Complex (CBC), RNA Polymerase II holoenzyme complex (hyperphosphorylated):TFIIF complex, 3'-polyadenylated, capped pre-mRNA
  RNA Polymerase II holoenzyme complex (hyperphosphorylated):TFIIF complex = complex of p-POLR2, TFIIF
  p-POLR2 = complex of POLR2J, POLR2G, POLR2H, POLR2E, POLR2L, POLR2B, POLR2K, POLR2I, POLR2D, p-S2,S5(CTD)-POLR2A, POLR2F, POLR2C
  p-S2,S5(CTD)-POLR2A: with O-phospho-L-serine at 1843, O-phospho-L-serine at 1847, O-phospho-L-serine at 1850, O-phospho-L-serine at 1857, O-phospho-L-serine at 1861, O-phospho-L-serine at 1864, O-phospho-L-serine at 1868, O-phospho-L-serine at 1871, O-phospho-L-serine at 1875, O-phospho-L-serine at 1878, O-phospho-L-serine at 1882, O-phospho-L-serine at 1889, O-phospho-L-serine at 1892, O-phospho-L-serine at 1896, O-phospho-L-serine at 1899, O-phospho-L-serine at 1906, O-phospho-L-serine at 1910, O-phospho-L-serine at 1913, O-phospho-L-serine at 1917, O-phospho-L-serine at 1920, O-phospho-L-serine at 1924, O-phospho-L-serine at 1927, O-phospho-L-serine at 1931, O-phospho-L-serine at 1934
Evidence (PubMed): 2438129

14. CPSF3 cleaves pre-mRNA at proximal 3'UTR PAS
Equation: Ub-K63-CPA:Spliceosomal A complex (uncleaved pre-mRNA, RNA Pol II Ser2 dephosphorylated) → pre-mRNA 3' cleavage fragment + Ub-K63-CPA:Spliceosomal A complex (pre-mRNA cleaved at proximal 3'UTR PAS)
Takes place in: nucleoplasm
Catalysed by: Ub-K63-CPA:Spliceosomal A complex (uncleaved pre-mRNA, RNA Pol II Ser2 dephosphorylated), endonuclease activity (active unit: Ub-K63-CPSF3:Zn2+)
Positive regulators: PCF11 | FIP1L1
CPSF3 (also known as CPSF73) is the endonuclease that cleaves the pre-mRNA downstream from the polyadenylation (PAS) site, which is a prerequisite for polyadenylation (Ryan et al. 2004; Mandel et al. 2006). The identity of the endonuclease of the cleavage and polyadenylation (CPA) complex remained elusive for a long time because of the dependence of the cleavage on many CPA components that recognize the PAS site and sequences upstream and downstream from it (Ryan et al. 2004; Mandel et al. 2006). CPSF3 is a member of the metallo-beta-lactamase family of Zn2+-dependent hydrolases and requires Zn2+ for catalytic activity (Ryan et al. 2004; Mandel et al. 2006), with two Zn2+ ions bound to its active site (Mandel et al. 2006).
XRN2 (5'-3' exoribonuclease 2) was reported as an enzyme involved in degradation of the 3' cleavage fragment, which helps to terminate transcription by RNA Polymerase II (RNA Pol II) in a CPSF3 (also known as CPSF73)- and PP1-dependent manner (Eaton et al. 2018; Eaton et al. 2020).
Changes in relative abundance of a single CPA component can modulate the length of 3' UTRs across the transcriptome by favoring selection of the PAS and thus the cleavage site (Martin et al. 2012). Higher levels of PCF11 and FIP1L1 enhance usage of proximal 3'UTR PASs (Li et al. 2015).
Where:
  Ub-K63-CPA:Spliceosomal A complex (uncleaved pre-mRNA, RNA Pol II Ser2 dephosphorylated) = complex of Spliceosomal A complex (RNA Pol II Ser5 dephosphorylated), Ub-K63-CPA complex
  Spliceosomal A complex (RNA Pol II Ser5 dephosphorylated) = complex of U2 snRNP, CDC40, RBM5, SRRT, SUGP1, TCERG1, DDX5, RBM25, SRRM2, DNAJC8, U1 snRNP, DHX9, U2AF, PPP1R8, HTATSF1, CCAR1, RBM39, PRPF40A, capped, methylated pre-mRNP:CBC complex (RNA Pol II Ser5 dephosphorylated)
  capped, methylated pre-mRNP:CBC complex (RNA Pol II Ser5 dephosphorylated) = complex of capped, methylated pre-mRNA:CBC Complex (RNA Pol II dephosphorylated on Ser5), Alternative Splicing Factors
  capped, methylated pre-mRNA:CBC Complex (RNA Pol II dephosphorylated on Ser5) = complex of pre-mRNA, capped and methylated, RNA Polymerase II holoenzyme complex (dephosphorylated on Ser5):TFIIF complex, Cap Binding Complex (CBC)
  Ub-K63-CPA:Spliceosomal A complex (pre-mRNA cleaved at proximal 3'UTR PAS) = complex of Spliceosomal A complex (pre-mRNA cleaved at proximal 3'UTR PAS), Ub-K63-CPA complex
  Spliceosomal A complex (pre-mRNA cleaved at proximal 3'UTR PAS) = complex of U2 snRNP, CDC40, RBM5, capped, methylated pre-mRNP:CBC complex (pre-mRNA cleaved at proximal 3'UTR PAS), SRRT, SUGP1, TCERG1, DDX5, RBM25, SRRM2, DNAJC8, U1 snRNP, DHX9, U2AF, PPP1R8, HTATSF1, CCAR1, RBM39, PRPF40A
  capped, methylated pre-mRNP:CBC complex (pre-mRNA cleaved at proximal 3'UTR PAS) = complex of capped, methylated pre-mRNA:CBC Complex (pre-mRNA cleaved at proximal 3'UTR PAS), Alternative Splicing Factors
  capped, methylated pre-mRNA:CBC Complex (pre-mRNA cleaved at proximal 3'UTR PAS) = complex of RNA Polymerase II holoenzyme complex (dephosphorylated on Ser5):TFIIF complex, Cap Binding Complex (CBC), pre-mRNA, capped and methylated, cleaved at proximal 3'UTR PAS
Evidence (PubMed): 15037765, 29432121, 17128255, 25906188, 31805520, 22813749
Followed by: step 15, step 20

15. PABPN1-stimulated PAPOL synthesizes polyA tail at proximal 3'UTR PAS
Equation: PABPN1 + 250 ATP + Ub-K63-CPA:Spliceosomal A complex (pre-mRNA cleaved at proximal 3'UTR PAS) → 250 PPi + Ub-K63-CPA:PABPN1:Spliceosomal A complex (pre-mRNA polyadenylated at proximal 3'UTR PAS)
Takes place in: nucleoplasm
Catalysed by: Ub-K63-CPA:Spliceosomal A complex (pre-mRNA cleaved at proximal 3'UTR PAS), poly(A) RNA polymerase activity (active unit: PAPOLA, PAPOLG, TUT1) (EC 2.7.7.19)
The 5' fragment generated by 3' cleavage of the pre-mRNA receives a poly(A) tail of approximately 250 AMP residues in a reaction depending on the AAUAAA polyadenylation sequence (PAS) 10 to 30 nucleotides upstream of the 3' cleavage site and catalyzed by one of three nuclear RNA polyA polymerases, PAPOLA (also known as PAPalpha), PAPOLG (also known as PAPgamma, or TUT1 (also known as STAR-PAP) (Li et al. 2017). Functions of PAPOLA, PAPOLG and TUT1 are partially redundant, but each PAP is also specifically involved in polyadenylation of a subset of transcripts (Li et al. 2017). PAPOLG structure closely resembles the structure of PAPOLA (Yang et al. 2014). TUT1 activity is regulated by nuclear phosphoinositide signaling, specifically nuclear phosphatidylinositol-4,5-bisphosphate, PI4,5P(2), and TUT1 specifically promotes polyadenylation and expression of mRNAs produced by genes involved in oxidative stress response, such as HMOX1 (Mellman et al. 2008; Li et al. 2012; reviewed in Li et al. 2013), and, in general, genes with low expression levels (Li et al. 2017).
The activity of PAPs depends on two auxiliary factors, both of which bind to specific RNA sequences and recruit the enzyme by a direct contact. One of these factors is the CPSF complex, which binds the AAUAAA sequence and is also essential for 3' cleavage (Shi et al. 2009, Zhang et al. 2020). FIP1L1 (also known as FIP1), the subunit of the CPSF submodule mPSF, interacts with the structured core of human PAPOLA, with a binding mode that is evolutionarily conserved from yeast to human (Todesca et al. 2024). In higher eukaryotes, however, a conserved C-terminal motif of PAPOLA intramolecularly interacts with the FIP1L1-binding region of PAPOLA (Todesca et al. 2024). Interaction of the C-terminal motif of PAPOLA with another CPSF subunit, CPSF1 (also known as CPSF160) is required to enable PAPOLA interaction with FIP1L1 (Todesca et al. 2024). The second factor is the nuclear poly(A) binding protein (PABPN1), which binds the growing poly(A) tails once they reach a length of about ten nucleotides, increasing PAP processivity to enable synthesis of full-length poly(A) tails of ~250 nt (Wahle et al. 1991: bovine PABPN1 was used; Wahle et al. 1995: bovine PABPN1 was used; Kerwitz et al. 2003: bovine PABPN1 was used; Kühn et al. 2017: human PABPN1 was used).
The usage of proximal 3'UTR PASs, which results in transcript shortening, is observed in proliferative cells (reviewed in Sommerkamp et al. 2021). The usage of proximal 3'UTR PASs is associated with higher translational efficiency, as miRNA binding sites are less likely to be present in the shorter 3'UTRs (Fu et al. 2018).
Where:
  Ub-K63-CPA:PABPN1:Spliceosomal A complex (pre-mRNA polyadenylated at proximal 3'UTR PAS) = complex of PABPN1, Spliceosomal A complex (pre-mRNA polyadenylated at proximal 3'UTR PAS), Ub-K63-CPA complex
  Spliceosomal A complex (pre-mRNA polyadenylated at proximal 3'UTR PAS) = complex of U2 snRNP, CDC40, RBM5, SRRT, SUGP1, TCERG1, DDX5, RBM25, SRRM2, DNAJC8, U1 snRNP, DHX9, U2AF, PPP1R8, HTATSF1, capped, methylated pre-mRNP:CBC complex (pre-mRNA polyadenylated at proximal 3'UTR PAS), CCAR1, RBM39, PRPF40A
  capped, methylated pre-mRNP:CBC complex (pre-mRNA polyadenylated at proximal 3'UTR PAS) = complex of capped, methylated pre-mRNA:CBC Complex (pre-mRNA polyadenylated at proximal 3'UTR PAS), Alternative Splicing Factors
  capped, methylated pre-mRNA:CBC Complex (pre-mRNA polyadenylated at proximal 3'UTR PAS) = complex of RNA Polymerase II holoenzyme complex (dephosphorylated on Ser5):TFIIF complex, Cap Binding Complex (CBC), 3'-polyadenylated (proximal 3'UTR PAS), capped pre-mRNA
Evidence (PubMed): 28096519, 18288197, 28911096, 19217410, 22244330, 31810758, 7852352, 12853485, 38538052, 1878970, 33985920, 23306079, 24076191, 30228199
Followed by: step 16

16. CPA complex components dissociate from polyadenylated pre-mRNA (proximal 3'UTR PAS)
Equation: Ub-K63-CPA:PABPN1:Spliceosomal A complex (pre-mRNA polyadenylated at proximal 3'UTR PAS) → PABPN1 + Ub-K63-Core CPA complex + CF II:ATP + Spliceosomal A complex (capped, methylated, polyadenylated pre-mRNA) + PAPOLA, PAPOLG, TUT1 + RBBP6 + PP1:PNUTS
Takes place in: nucleoplasm
Upon completion of polyadenylation, the cleavage and polyadenylation complex dissociates from target pre-mRNA, which enables it to catalyze another round of cleavage and polyadenylation (Zarkower and Wickens 1989: nuclear extracts of human cervical carcinoma cell line HeLa were used). This is expected to occur irrespective of the polyadenylation site (PAS) used in the pre-mRNA, including proximal 3' UTR PASs.
Evidence (PubMed): 2438129

17. CPSF3 cleaves pre-mRNA at distal 3'UTR PAS
Equation: Ub-K63-CPA:Spliceosomal A complex (uncleaved pre-mRNA, RNA Pol II Ser2 dephosphorylated) → Ub-K63-CPA:Spliceosomal A complex (pre-mRNA cleaved at distal 3'UTR PAS) + pre-mRNA 3' cleavage fragment
Takes place in: nucleoplasm
Catalysed by: Ub-K63-CPA:Spliceosomal A complex (uncleaved pre-mRNA, RNA Pol II Ser2 dephosphorylated), endonuclease activity (active unit: Ub-K63-CPSF3:Zn2+)
Positive regulators: NUDT21 | CPSF6-1 | RBBP6
CPSF3 (also known as CPSF73) is the endonuclease that cleaves the pre-mRNA downstream from the polyadenylation (PAS) site, which is a prerequisite for polyadenylation (Ryan et al. 2004; Mandel et al. 2006). The identity of the endonuclease of the cleavage and polyadenylation (CPA) complex remained elusive for a long time because of the dependence of the cleavage on many CPA components that recognize the PAS site and sequences upstream and downstream from it (Ryan et al. 2004; Mandel et al. 2006). CPSF3 is a member of the metallo-beta-lactamase family of Zn2+-dependent hydrolases and requires Zn2+ for catalytic activity (Ryan et al. 2004; Mandel et al. 2006), with two Zn2+ ions bound to its active site (Mandel et al. 2006).
RBBP6 facilitates 3' end processing of mRNAs with AU-rich 3'UTRs and promotes the usage of distal 3'UTR polyadenylation sites (PASs) (Di Giammartino et al. 2014).
XRN2 (5'-3' exoribonuclease 2) was reported as an enzyme involved in degradation of the 3' cleavage fragment, which helps to terminate transcription by RNA Polymerase II (RNA Pol II) in a CPSF3 (also known as CPSF73)- and PP1-dependent manner (Eaton et al. 2018; Eaton et al. 2020).
Changes in relative abundance of a single CPA component can modulate the length of 3' UTRs across the transcriptome by favoring selection of the PAS and thus the cleavage site (Martin et al. 2012). Higher levels of NUDT21 (also known as CFIm25) (Li et al. 2015) and CPSF6 (also known as CFIm68 (Martin et al. 2012, Li et al. 2015) enhance the usage of distal 3'UTR PASs.
Where:
  Ub-K63-CPA:Spliceosomal A complex (pre-mRNA cleaved at distal 3'UTR PAS) = complex of Spliceosomal A complex (pre-mRNA cleaved at distal 3'UTR PAS), Ub-K63-CPA complex
  Spliceosomal A complex (pre-mRNA cleaved at distal 3'UTR PAS) = complex of U2 snRNP, CDC40, RBM5, SRRT, SUGP1, TCERG1, DDX5, RBM25, SRRM2, DNAJC8, U1 snRNP, DHX9, U2AF, PPP1R8, capped, methylated pre-mRNP:CBC complex (pre-mRNA cleaved at distal 3'UTR PAS), HTATSF1, CCAR1, RBM39, PRPF40A
  capped, methylated pre-mRNP:CBC complex (pre-mRNA cleaved at distal 3'UTR PAS) = complex of capped, methylated pre-mRNA:CBC Complex (pre-mRNA cleaved at distal 3'UTR PAS), Alternative Splicing Factors
  capped, methylated pre-mRNA:CBC Complex (pre-mRNA cleaved at distal 3'UTR PAS) = complex of pre-mRNA, capped and methylated, cleaved at distal 3'UTR PAS, RNA Polymerase II holoenzyme complex (dephosphorylated on Ser5):TFIIF complex, Cap Binding Complex (CBC)
Evidence (PubMed): 15037765, 29432121, 17128255, 25906188, 25319826, 31805520, 22813749
Followed by: step 20, step 18

18. PABPN1-stimulated PAPOL synthesizes polyA tail at distal 3'UTR PAS
Equation: PABPN1 + Ub-K63-CPA:Spliceosomal A complex (pre-mRNA cleaved at distal 3'UTR PAS) + 250 ATP → 250 PPi + Ub-K63-CPA:PABPN1:Spliceosomal A complex (pre-mRNA polyadenylated at distal 3'UTR PAS)
Takes place in: nucleoplasm
Catalysed by: Ub-K63-CPA:Spliceosomal A complex (pre-mRNA cleaved at distal 3'UTR PAS), poly(A) RNA polymerase activity (active unit: PAPOLA, PAPOLG, TUT1) (EC 2.7.7.19)
The 5' fragment generated by 3' cleavage of the pre-mRNA receives a poly(A) tail of approximately 250 AMP residues in a reaction depending on the AAUAAA polyadenylation sequence (PAS) 10 to 30 nucleotides upstream of the 3' cleavage site and catalyzed by one of three nuclear RNA polyA polymerases (PAPs), PAPOLA (also known as PAPalpha), PAPOLG (also known as PAPgamma, or TUT1 (also known as STAR-PAP) (Li et al. 2017). Functions of PAPOLA, PAPOLG and TUT1 are partially redundant, but each PAP is also specifically involved in polyadenylation of a subset of transcripts (Li et al. 2017). PAPOLG structure closely resembles the structure of PAPOLA (Yang et al. 2014). TUT1 activity is regulated by nuclear phosphoinositide signaling, specifically nuclear phosphatidylinositol-4,5-bisphosphate, PI4,5P(2), and TUT1 specifically promotes polyadenylation and expression of mRNAs produced by genes involved in oxidative stress response, such as HMOX1 (Mellman et al. 2008; Li et al. 2012; reviewed in Li et al. 2013), and, in general, genes with low expression levels (Li et al. 2017).
The activity of PAPs depends on two auxiliary factors, both of which bind to specific RNA sequences and recruit the enzyme by a direct contact. One of these factors is the CPSF complex, which binds the AAUAAA sequence and is also essential for 3' cleavage (Shi et al. 2009, Zhang et al. 2020). FIP1L1 (also known as FIP1), the subunit of the CPSF submodule mPSF, interacts with the structured core of human PAPOLA, with a binding mode that is evolutionarily conserved from yeast to human (Todesca et al. 2024). In higher eukaryotes, however, a conserved C-terminal motif of PAPOLA intramolecularly interacts with the FIP1L1-binding region of PAPOLA (Todesca et al. 2024). Interaction of the C-terminal motif of PAPOLA with another CPSF subunit, CPSF1 (also known as CPSF160) is required to enable PAPOLA interaction with FIP1L1 (Todesca et al. 2024). The second factor is the nuclear poly(A) binding protein (PABPN1), which binds the growing poly(A) tails once they reach a length of about ten nucleotides, increasing PAP processivity to enable synthesis of full-length poly(A) tails of ~250 nt (Wahle et al. 1991: bovine PABPN1 was used; Wahle et al. 1995: bovine PABPN1 was used; Kerwitz et al. 2003: bovine PABPN1 was used; Kühn et al. 2017: human PABPN1 was used).
Strong distal 3'UTR PASs may be processed first, with the resulting longer transcripts subsequently anchored in chromatin/nuclear matrix to serve as precursors for further processing at proximal 3'UTR PASs, implying that alternative polyadenylation (APA) sites are recognized independently, and in many cases, in a sequential manner (Tang et al. 2022).
The usage of distal 3'UTR PASs, which results in transcript lengthening, is observed in quiescent cells, and in dormant stem cells (reviewed in Sommerkamp et al. 2021). In quiescent mouse fibroblasts, usage of distal 3'UTRs was found to be associated with a decreased expression level of CSTF2 (CstF64) (Mitra et al. 2018). The usage of distal 3'UTR PASs reduces translational efficiency as miRNA binding sites are more likely to be present in longer 3'UTRs (Fu et al. 2018).
Where:
  Ub-K63-CPA:PABPN1:Spliceosomal A complex (pre-mRNA polyadenylated at distal 3'UTR PAS) = complex of PABPN1, Spliceosomal A complex (pre-mRNA polyadenylated at distal 3'UTR PAS), Ub-K63-CPA complex
  Spliceosomal A complex (pre-mRNA polyadenylated at distal 3'UTR PAS) = complex of U2 snRNP, CDC40, RBM5, SRRT, SUGP1, TCERG1, DDX5, RBM25, SRRM2, DNAJC8, capped, methylated pre-mRNP:CBC complex (pre-mRNA polyadenylated at distal 3'UTR PAS), U1 snRNP, DHX9, U2AF, PPP1R8, HTATSF1, CCAR1, RBM39, PRPF40A
  capped, methylated pre-mRNP:CBC complex (pre-mRNA polyadenylated at distal 3'UTR PAS) = complex of Alternative Splicing Factors, capped, methylated pre-mRNA:CBC Complex (pre-mRNA polyadenylated at distal 3'UTR PAS)
  capped, methylated pre-mRNA:CBC Complex (pre-mRNA polyadenylated at distal 3'UTR PAS) = complex of 3'-polyadenylated (distal 3'UTR PAS), capped pre-mRNA, RNA Polymerase II holoenzyme complex (dephosphorylated on Ser5):TFIIF complex, Cap Binding Complex (CBC)
Evidence (PubMed): 28096519, 18288197, 28911096, 19217410, 22244330, 7852352, 31810758, 12853485, 38538052, 1878970, 23306079, 33985920, 30360761, 24076191, 35013598, 30228199
Followed by: step 19

19. CPA complex components dissociate from polyadenylated pre-mRNA (distal 3'UTR PAS)
Equation: Ub-K63-CPA:PABPN1:Spliceosomal A complex (pre-mRNA polyadenylated at distal 3'UTR PAS) → PABPN1 + Ub-K63-Core CPA complex + CF II:ATP + Spliceosomal A complex (capped, methylated, polyadenylated pre-mRNA) + PAPOLA, PAPOLG, TUT1 + RBBP6 + PP1:PNUTS
Takes place in: nucleoplasm
Upon completion of polyadenylation, the cleavage and polyadenylation complex dissociates from target pre-mRNA, which enables it to catalyze another round of cleavage and polyadenylation (Zarkower and Wickens 1989: nuclear extracts of human cervical carcinoma cell line HeLa were used). This is expected to occur irrespective of the polyadenylation site (PAS) used in the pre-mRNA, including distal 3' UTR PASs.
Evidence (PubMed): 2438129

20. XRN2 degrades downstream RNA fragment, promoting transcription termination
Equation: pre-mRNA 3' cleavage fragment → CMP + UMP + AMP + GMP
Takes place in: nucleoplasm
Catalysed by: XRN2, 5'-3' RNA exonuclease activity (EC 3.1.13)
XRN2 (5'‑3' exoribonuclease 2) is the enzyme involved in degradation of the 3' cleavage fragment, which helps to terminate transcription by RNA Polymerase II (RNA Pol II) in a CPSF3 (also known as CPSF73)‑ and PP1‑dependent manner (West et al. 2004; Eaton et al. 2018; Eaton et al. 2020).
Where:
  CMP = cytidine 5'-monophosphate(2-)
  UMP = uridine 5'-monophosphate(2-)
  GMP = guanosine 5'-monophosphate(2-)
Evidence (PubMed): 15565158, 29432121, 31805520

Participating genes (129): CCAR1, CDC40, CHERP, CLP1, CPSF1, CPSF2, CPSF3, CPSF4, CPSF6, CPSF7, CSTF1, CSTF2, CSTF2T, CSTF3, DDX42, DDX46, DDX5, DHX15, DHX9, DNAJC8, FIP1L1, FUS, GTF2F1, GTF2F2, HNRNPA1, HNRNPA2B1, HNRNPA3, HNRNPC, HNRNPD, HNRNPF, HNRNPH1, HNRNPH2, HNRNPK, HNRNPL, HNRNPM, HNRNPR, HNRNPU, HTATSF1, NCBP1, NCBP2, NUDT21, PABPN1, PAPOLA, PAPOLG, PCBP1, PCBP2, PCF11, PHF5A, POLR2A, POLR2B, POLR2C, POLR2D, POLR2E, POLR2F, POLR2G, POLR2H, POLR2I, POLR2J, POLR2K, POLR2L, PPP1CA, PPP1CB, PPP1R10, PPP1R8, PRPF40A, PTBP1, PUF60, RBBP6, RBM10, RBM17, RBM25, RBM39, RBM5, RBMX, RPS27A, SF3A1, SF3A2, SF3A3, SF3B1, SF3B2, SF3B3, SF3B4, SF3B5, SF3B6, SMNDC1, SNRNP70, SNRPA, SNRPA1, SNRPB, SNRPB2, SNRPC, SNRPD1, SNRPD2, SNRPD3, SNRPE, SNRPF, SNRPG, SNRPN, SRRM2, SRRT, SRSF1, SRSF10, SRSF11, SRSF12, SRSF2, SRSF3, SRSF4, SRSF5, SRSF6, SRSF7, SRSF8, SRSF9, SUGP1, SYMPK, TCERG1, TRA2B, TUT1, U2AF1, U2AF1L4, U2AF2, U2SURP, UBA52, UBB, UBC, V00590, WDR33, X59360, XRN2, YBX1